# CCND2 (cyclin D2)

Organism: Homo sapiens
Source: iPTMnet

Substrates (phosphorylation sites) (1):
- RB1 (RB transcriptional corepressor 1): S780 (HPRD); PMID 11254678, 16326706, 19651622, 9003781
